sulfanitran
Homo sapiens, Comparative Toxicogenomics Database, MeSH C009349

Interactions in context:
- sulfanitran promotes the reaction [ABCC2 protein affects the transport of estradiol-17 beta-glucuronide] (PMID 12702717)
